Curated chemical-gene interactions, Comparative Toxicogenomics Database
Organism: Homo sapiens

The compound results in decreased expression of mRNA:
- EREG, IL24, SLC7A11, SLPI (PMID 32816093)
- NFE2L2, SOD1, SOD2 (PMID 28526448)
- ACSL1, APOB (PMID 29688484)

The compound results in decreased activity of protein:
- CYP1A1, CYP1B1 (PMID 33814510)
- ABCB11 (PMID 20829430)
- COMT (PMID 11248589)
- KCNH2 (PMID 24052561)

The compound results in increased expression of mRNA:
- CXCL8, MET, PTGS2 (PMID 32816093)
- CD36, CIDEA (PMID 29688484)

The compound results in decreased expression of protein:
- ACSL1, ACSL5 (PMID 29688484)

The compound results in decreased secretion of protein alternative form:
- APOB (PMID 29688484)

The compound results in increased expression of protein:
- MTTP (PMID 29688484)

Interactions in context:
- the compound inhibits the reaction [COMT protein results in increased methylation of Levodopa] (PMID 23206800)
- [the compound results in decreased activity of COMT protein] inhibits the reaction [Levodopa results in increased abundance of Homocysteine] (PMID 16758261)
- [the compound results in decreased activity of COMT protein] inhibits the reaction [Levodopa results in increased abundance of S-Adenosylmethionine] (PMID 16758261)
- [the compound results in decreased activity of COMT protein] which results in decreased abundance of Adenosine Triphosphate (PMID 14975680)
- [the compound results in decreased activity of COMT protein] which results in decreased abundance of Homovanillic Acid (PMID 11793163)
- [the compound results in decreased activity of COMT protein] which results in increased abundance of 3,4-Dihydroxyphenylacetic Acid (PMID 11793163)
- [the compound results in decreased activity of COMT protein] which results in increased abundance of Dopamine (PMID 11248589, 12898346, 7566641)
- [the compound results in decreased activity of COMT protein] which results in increased abundance of Epinephrine (PMID 11248589)
- [the compound results in decreased activity of COMT protein] which results in increased abundance of Levodopa (PMID 10047930, 10809409, 10872643)
- [the compound results in decreased activity of COMT protein] which results in increased abundance of Norepinephrine (PMID 11248589)
- the compound inhibits the reaction [Tetrachlorodibenzodioxin results in increased activity of CYP1A1 protein] (PMID 18493746)
- the compound inhibits the reaction [Tetrachlorodibenzodioxin results in increased activity of CYP1A2 protein] (PMID 18493746)
- CYP3A4 protein results in increased susceptibility to the compound (PMID 21540358)
- the compound binds to and results in decreased activity of PGR protein (PMID 25752796)
- the compound inhibits the reaction [SNCA protein binds to SNCA protein] (PMID 20150427)
- UGT1A9 protein mutant form results in decreased glucuronidation of the compound (PMID 16344532)
- UGT1A9 protein results in increased glucuronidation of the compound (PMID 16344532)

Effects on cell and tissue processes:
- the compound affects ATP metabolic process, in Pluripotent Stem Cells, Myocytes, Cardiac (PMID 39971086)
- [the compound affects ATP metabolic process] which results in decreased abundance of Adenosine Triphosphate, in Pluripotent Stem Cells, Myocytes, Cardiac (PMID 39971086)
- the compound results in increased cell death, in Pluripotent Stem Cells, Myocytes, Cardiac (PMID 39971086)
- [Pargyline co-treated with the compound co-treated with Levodopa] affects dopamine metabolic process, in Mesencephalon, Dopaminergic Neurons, Cell Line, Transformed (PMID 36614176)
- [[Pargyline co-treated with the compound co-treated with Levodopa] affects dopamine metabolic process] which results in increased abundance of and results in increased secretion of Dopamine, in Mesencephalon, Dopaminergic Neurons, Cell Line, Transformed (PMID 36614176)
- the compound results in increased lactate biosynthetic process, in Hepatocytes, Cell Line, Tumor (PMID 28526448)
- [the compound co-treated with Glucose deficiency co-treated with Galactose] results in decreased mitochondrial ATP synthesis coupled electron transport, in Hep G2 Cells (PMID 25746382)
- the compound results in decreased mitochondrial electron transport, NADH to ubiquinone, in Hepatocytes, Cell Line, Tumor (PMID 28526448)
- the compound results in decreased mitochondrial electron transport, succinate to ubiquinone, in Hepatocytes, Cell Line, Tumor (PMID 28526448)
- the compound results in decreased palmitic acid metabolic process, in Hepatocytes, Cell Line, Tumor (PMID 29688484)
- the compound results in decreased positive regulation of cysteine-type endopeptidase activity involved in execution phase of apoptosis, in Hepatocytes, Cell Line, Tumor (PMID 28526448)
- the compound results in increased positive regulation of necrotic cell death, in Hepatocytes, Cell Line, Tumor (PMID 28526448)
- the compound results in increased positive regulation of superoxide anion generation, in Hepatocytes, Cell Line, Tumor (PMID 28526448)
- the compound affects regulation of ATP metabolic process, in Hepatocytes, Cell Line, Tumor (PMID 28526448)
- [the compound affects regulation of ATP metabolic process] which results in decreased abundance of Adenosine Triphosphate, in Hepatocytes, Cell Line, Tumor (PMID 28526448)

Compound: Tolcapone (MeSH D000077867)
